RHEA:37435: a 1-acyl-sn-glycero-3-phosphate + (9Z,12Z)-octadecadienoyl-CoA = a 1-acyl-2-(9Z,12Z)-octadecadienoyl-sn-glycero-3-phosphate + CoA

Left side:
- a 1-acyl-sn-glycero-3-phosphate [1-acyl-sn-glycerol 3-phosphate(2−)]: CHEBI:57970; formula C4H6O7PR, charge -2; SMILES *C(=O)OC[C@@H](O)COP(=O)([O-])[O-]
- (9Z,12Z)-octadecadienoyl-CoA [linoleoyl-CoA(4−)]: CHEBI:57383; formula C39H62N7O17P3S, charge -4; SMILES CCCCC/C=C\C/C=C\CCCCCCCC(=O)SCCNC(=O)CCNC(=O)[C@H](O)C(C)(C)COP(=O)([O-])OP(=O)([O-])OC[C@H]1O[C@@H](n2cnc3c(N)ncnc32)[C@H](O)[C@@H]1OP(=O)([O-])[O-]
Right side:
- a 1-acyl-2-(9Z,12Z)-octadecadienoyl-sn-glycero-3-phosphate [1-acyl-2-linoleoyl-sn-glycero-3-phosphate(2−)]: CHEBI:74920; formula C22H36O8PR, charge -2; SMILES *C(=O)OC[C@H](COP(=O)([O-])[O-])OC(=O)CCCCCCC/C=C\C/C=C\CCCCC
- CoA [coenzyme A(4−)]: CHEBI:57287; formula C21H32N7O16P3S, charge -4; SMILES CC(C)(COP(=O)([O-])OP(=O)([O-])OC[C@H]1O[C@@H](n2cnc3c(N)ncnc32)[C@H](O)[C@@H]1OP(=O)([O-])[O-])[C@@H](O)C(=O)NCCC(=O)NCCS
Reaction SMILES (left to right): *C(=O)OC[C@@H](O)COP(=O)([O-])[O-].CCCCC/C=C\C/C=C\CCCCCCCC(=O)SCCNC(=O)CCNC(=O)[C@H](O)C(C)(C)COP(=O)([O-])OP(=O)([O-])OC[C@H]1O[C@@H](N2C=NC3=C2N=CN=C3N)[C@H](O)[C@@H]1OP(=O)([O-])[O-]>>*C(=O)OC[C@H](COP(=O)([O-])[O-])OC(=O)CCCCCCC/C=C\C/C=C\CCCCC.CC(C)(COP(=O)([O-])OP(=O)([O-])OC[C@H]1O[C@@H](N2C=NC3=C2N=CN=C3N)[C@H](O)[C@@H]1OP(=O)([O-])[O-])[C@@H](O)C(=O)NCCC(=O)NCCS
Status: approved, chemically balanced.
Gene Ontology function: GO:0003841 1-acylglycerol-3-phosphate O-acyltransferase activity
Specific form of: a 1-acyl-sn-glycero-3-phosphate + an acyl-CoA = a 1,2-diacyl-sn-glycero-3-phosphate + CoA (RHEA:19709)
General form of 1 reaction(s):
- 1-octadecanoyl-sn-glycero-3-phosphate + (9Z,12Z)-octadecadienoyl-CoA = 1-octadecanoyl-2-(9Z,12Z-octadecadienoyl)-sn-glycero-3-phosphate + CoA (RHEA:55304)

Literature: PMID:22560221
